LINC00930 (Homo sapiens): relations recorded in Comparative Toxicogenomics Database

LINC00930 is affected by 17beta-hydroxy-5alpha-androstan-3-one [PMID 29581250]; benzo[a]pyrene [PMID 27901495].